MNXR193950: reaction in the MetaNetX namespace

Reaction: an oxidized cytochrome c6 (MNXM1136552) + e(-) (MNXM861) = a reduced cytochrome c6 (MNXM1136754)
Not balanced or not checked.
Compounds:
- an oxidized cytochrome c6 (MNXM1136552; metacycM:Oxidized-Cytochromes-C6), C34H32FeN4O4S2*2, charge -1, SMILES [*]SC(C)C1=C(C)C2=CC3=C(C(C)S[*])C(C)=C4C=C5C(C)=C(CCC(=O)[O-])C6=[N+]5[Fe-]5(N7C(=CC1=[N+]25)C(C)=C(CCC(=O)[O-])C7=C6)N43
- e(-) (MNXM861; chebi:10545)
- a reduced cytochrome c6 (MNXM1136754; metacycM:Reduced-Cytochromes-C6), C34H32FeN4O4S2*2, charge -2, SMILES [*]SC(C)C1=C(C)C2=CC3=C(C(C)S[*])C(C)=C4C=C5C(C)=C(CCC(=O)[O-])C6=[N+]5[Fe-2]5(N7C(=CC1=[N+]25)C(C)=C(CCC(=O)[O-])C7=C6)N43

The same reaction in each source database:
- MetaCyc RXN1YI0-19: an oxidized cytochrome c6 + E- => a reduced cytochrome c6
